A drug

Properties:
* Component: Pueraria root, Peony root, Cimicifuga rhizome, Glycyrrhiza, Ginger

Efficacy:
* Anti-inflammatory

Name of this drug: Shomakakkonto
KEGG drug D06990

Classification:
* Therapeutic category of drugs in Japan > 5  Crude drugs and Chinese medicine formulations > 52  Traditional Chinese medicines > 520  Traditional Chinese medicines > 5200  Traditional Chinese medicines
* Risk category of Japanese OTC drugs > Second-class OTC drugs > TCM formulas > Shomakakkonto
* Traditional Chinese Medicine in Japan > Formulas > Diaphoretic formulas > Diaphoretic dformulas pungent in flavor and cool in property

Comment:
* Therapeutic category: 5200
* Product: D06990<JP>

Cross-references:
* PubChem: 51091332
